Pathway figure: The putative gypenoside biosynthetic pathway
Paper: Hybrid sequencing of the Gynostemma pentaphyllum transcriptome provides new insights into gypenoside biosynthesis. Tongtong Liang, et al. BMC Genomics. 2019;20:632. PMC6683540, F1
